Complex: Gamma-secretase complex, Aph1a-Psen1 variant
Organism: Mus musculus
Complex Portal accession: CPX-4234
Assembly: Heterotetramer

Integral membrane aspartyl protease which performs the intramembrane cleavage of integral membrane proteins such as Notch receptors, clearing the anchors of type-I membrane proteins left in the membrane after shedding of their ectodomain. Cleaves proteins consisting of a single hydrophobic transmembrane helix and with a remaining ectodomain of limited length. Responsible for generating the carboxyl terminus of the amyloid beta-protein (Abeta) from the amyloid protein precursor, App (P12023).

Properties: Consists of a transmembrane horseshoe-shaped structure with Psen1 and Aph1a located at the centre. The heavily glycosylated ectodomain of Ncstn constitutes the bulk of the extracellular region of the complex. This directly interacts with two ends of the horseshoe and is thought to play a role in substrate recognition. Aph1a has been proposed to play a scaffolding role. Psenen is essential for proteolytic activity of the mature complex, and facilitates auto-proteolysis of Psen1 in a long cytosolic loop between its sixth and seventh transmembrane helix. Four variants of this complex exist, with the Aph1a-Psen1 variant (CPX-4234) being the most abundant. There is some evidence for substrate specificity between the variants.

Gene Ontology: endoplasmic reticulum membrane (GO:0005789); Golgi membrane (GO:0000139); plasma membrane (GO:0005886); aspartic endopeptidase activity, intramembrane cleaving (GO:0042500); membrane protein intracellular domain proteolysis (GO:0031293); amyloid precursor protein catabolic process (GO:0042987); Notch receptor processing (GO:0007220); gamma-secretase complex (GO:0070765)

Components:
Psen1 processed chain (Presenilin-1, UniProt P49769-PRO_0000025597), 1 copy
Psen1 processed chain (Presenilin-1, UniProt P49769-PRO_0000025598)
Ncstn (Nicastrin, UniProt P57716), 1 copy
Aph1a (Gamma-secretase subunit APH-1A, UniProt Q8BVF7), 1 copy
Psenen (Gamma-secretase subunit PEN-2, UniProt Q9CQR7), 1 copy

EC: 3.4.23
Evidence: biological system reconstruction evidence based on orthology evidence used in manual assertion (ECO:0005544)
References: PMID 26280335, PMID 10206645, PMID 15274632